N-acetylneuraminate degradation in Escherichia coli O157:H7

Class: Amino-sugar metabolism

Sub-pathway: D-fructose 6-phosphate from N-acetylneuraminate
Step 1 of 5: N-acetylneuraminate lyase, gene nanA (Z4583), UniProt P0A6L5, EC 4.1.3.3
  aceneuramate = aldehydo-N-acetyl-D-mannosamine + pyruvate [RHEA:23296]
  Location: Cytoplasm
  Evidence for the pathway: by sequence model
Step 2 of 5: N-acetylmannosamine kinase, gene nanK (Z4580), UniProt Q8X9H0, EC 2.7.1.60
  an N-acyl-D-mannosamine + ATP = an N-acyl-D-mannosamine 6-phosphate + ADP + H(+) [RHEA:23832]
  Evidence for the pathway: by sequence model
Step 3 of 5: N-acetylmannosamine-6-phosphate 2-epimerase, gene nanE (Z4581), UniProt Q8X9G9, EC 5.1.3.9
  an N-acyl-D-mannosamine 6-phosphate => an N-acyl-D-glucosamine 6-phosphate [RHEA:23932]
  aldehydo-N-acetyl-D-mannosamine 6-phosphate => N-acetyl-D-glucosamine 6-phosphate [RHEA:25257]
  Function: Epimerase involved in the degradation of sialic acid. Converts N-acetylmannosamine-6-phosphate (ManNAc-6-P) to N-acetylglucosamine-6-phosphate (GlcNAc-6-P).
  Evidence for the pathway: by sequence model
Step 4 of 5: N-acetylglucosamine-6-phosphate deacetylase, gene nagA (Z0824), UniProt P0AF19, EC 3.5.1.25
  N-acetyl-D-glucosamine 6-phosphate + H2O = D-glucosamine 6-phosphate + acetate [RHEA:22936]
  Cofactors: a divalent metal cation
  Function: Involved in the first committed step in the biosynthesis of amino-sugar-nucleotides. Catalyzes the hydrolysis of the N-acetyl group of N-acetylglucosamine-6-phosphate (GlcNAc-6-P) to yield glucosamine 6-phosphate and acetate. Can probably also catalyze the deacetylation of N-acetyl-D-galactosamine 6-phosphate to D-galactosamine 6-phosphate (Probable).
  Evidence for the pathway: by similarity
Step 5 of 5: Glucosamine-6-phosphate deaminase, gene nagB (Z0825), UniProt P0A760, EC 3.5.99.6
  alpha-D-glucosamine 6-phosphate + H2O = beta-D-fructose 6-phosphate + NH4(+) [RHEA:12172]
  Regulation: Allosterically activated by N-acetylglucosamine 6-phosphate (GlcNAc6P).
